EC 4.2.3.74, presilphiperfolanol synthase (SABIO-RK enzyme)
Other names: (2E,6E)-farnesyl-diphosphate diphosphohydrolase (presilphiperfolan-8beta-ol-forming); BcBOT2, CND15
Class: Lyases > Carbon-oxygen lyases > Acting on phosphates

Reactions measured:
- H2O + trans,trans-Farnesyl diphosphate <-> Diphosphate + Presilphiperfolan-8beta-ol